Emerging roles of retromer and sorting nexins in the life cycle of viruses
The emerging roles of retromer and sorting nexins in the life cycle of viruses. Yue Lu, et al. Virol Sin. 2022 Jun;37(3):321-330. PMC9057928, F3

Transport pathways mediated by retromer and SNXs in the presence of virus. HCV, SINV, CHIKV, MAYV, HIV, HPV, AAV, IAV, HRSV and HCMV use the retrograde transport pathway of retromer to promote infection. SARS-CoV-2, VACV, HVS and HTLV hijack the recycling pathway of retromer and SNXs. The detailed interaction between virus proteins and retromer components was illustrated in the right. HCV, hepatitis C virus; SINV, Sindbis virus; CHIKV, chikungunya virus; MAYV, Mayaro virus; HIV, human immunodeficiency virus; HPV, human papillomavirus; AAV, adeno-associated virus; IAV, influenza A virus; HRSV, human respiratory syncytial virus; HCMV, human cytomegalovirus; SARS-CoV-2, severe acute respiratory syndrome coronavirus 2; VACV, vaccinia virus; HVS, Herpes saimiri virus; HTLV, human T-cell leukemia virus; SNX, sorting nexin; Vps, vacuolar protein sorting.

Automatic matches of the figure's words to Homo sapiens gene names (unchecked): VPS35, SNX2, SNX5, SNX27, SNX17
